EC 2.7.1.221: N-acetylmuramate 1-kinase

Class: Transferases (EC 2.-.-.-) > Transferring phosphorus-containing groups (EC 2.7.-.-) > Phosphotransferases with an alcohol group as acceptor (EC 2.7.1.-)
Reaction catalysed:
- N-acetyl-D-muramate + ATP = N-acetyl-alpha-D-muramate 1-phosphate + ADP + H(+)
Rhea reactions: N-acetyl-D-muramate + ATP = N-acetyl-alpha-D-muramate 1-phosphate + ADP + H(+) (RHEA:53720)
Comments:
- The enzyme, characterized from Pseudomonas species, participates in a peptidoglycan salvage pathway.
Pathways recorded on its proteins:
- Cell wall biogenesis; peptidoglycan recycling (4)

Swiss-Prot proteins (4 in 4 organisms):
- Caulobacter vibrioides (strain ATCC 19089 / CIP 103742 / CB 15) (Caulobacter crescentus): amgK (Q9A2M2)
- Neisseria meningitidis serogroup B (strain ATCC BAA-335 / MC58): amgK (Q9K188)
- Pseudomonas aeruginosa (strain ATCC 15692 / DSM 22644 / CIP 104116 / JCM 14847 / LMG 12228 / 1C / PRS 101 / PAO1): amgK (Q9I5U1)
- Pseudomonas putida (strain ATCC 47054 / DSM 6125 / CFBP 8728 / NCIMB 11950 / KT2440): amgK (Q88QT3)
